An enzyme class
Reactions measured:
- NAD+ + NADPH <-> NADH + NADP+

EC 1.6.1.1, NAD(P)+ transhydrogenase (B-specific) (SABIO-RK enzyme)
Other names: NADPH:NAD+ oxidoreductase (B-specific); pyridine nucleotide transhydrogenase; transhydrogenase; NAD(P)+ transhydrogenase; nicotinamide adenine dinucleotide (phosphate) transhydrogenase; NAD+ transhydrogenase; NADH transhydrogenase; nicotinamide nucleotide transhydrogenase; NADPH-NAD+ transhydrogenase; pyridine nucleotide transferase; NADPH-NAD+ oxidoreductase; NADH-NADP+-transhydrogenase; NADPH:NAD+ transhydrogenase; H+-Thase; non-energy-linked transhydrogenase; NAD(P)+ transhydrogenase (B-specific)
Class: Oxidoreductases > Acting on NADH or NADPH > With NAD(+) or NADP(+) as acceptor